Pathway figure: Human eye, with a focus on retinal changes in geographic atrophy (GA) and complement activation
Paper: CTx001 for Geographic Atrophy: A Gene Therapy Expressing Soluble, Truncated Complement Receptor 1 (Mini-CR1). Sonika Rathi, et al. Ophthalmol Sci. 2026 Jan;6(1). PMC12689202, F1
Automatic matches of the figure's words to Homo sapiens gene names (unchecked): RPE, CR1, FH, CR2, C4B

Caption: Schematic representation of the human eye, with a focus on retinal changes in geographic atrophy (GA) and complement activation. A, The human retina in the posterior part of the eye consists of the light-sensitive neurosensory retina and retinal pigment epithelium (RPE); underlying the RPE is Bruch’s membrane and the inner layer of the choroid, called the choriocapillaris. Geographic atrophy occurs in the central part of the retina called the macula. During the formation of GA lesions, which often form in areas with extracellular deposits in Bruch’s membrane called drusen, there is atrophy of the RPE, photoreceptors, and the choriocapillaris. This microenvironment is characterized by the presence of activated complement products in and around the ECM of Bruch’s membrane and the choriocapillaris that promotes both inflammation and the ingression of cells, including macrophages and microglia. B, Complement can be activated through 3 separate pathways,5 but the central protagonist remains the deposition of C3b onto cells and ECM. The binding of factor B (FB) and processing by factor D (FD) creates a C3 convertase (C3bBb), which enzymatically cleaves circulating C3 into C3b, feeding into the amplification loop. Subsequently, a C5 convertase is also formed (C3bBbC3b), which cleaves circulating C5 into C5b and triggers the formation of the membrane attack complex (MAC or C5b-9n) that causes cell lysis and contributes to a proinflammatory environment. Processing of C3 and C5 also produces C3a and C5a: 2 potent anaphylatoxins, which act as chemoattractants that recruit circulating immune cells to the site of complement activation. Complement activation is regulated by the protease factor I (FI), and this requires one of several cofactors, including factor H (FH), factor H-like protein 1 (FHL-1), membrane cofactor protein (MCP), and complement receptor 1 (CR1). Increasing concentrations of FHR proteins can interfere with the cofactor activity of FH and FHL-1 (red box). Together with a cofactor, FI cleaves C3b into inactive C3b (iC3b), which can no longer contribute to the amplification loop of complement activation. Both C3b and iC3b are potent opsonins: molecules that label a surface for phagocytosis by the immune cells recruited by the C3a/C5a anaphylatoxins. Opsonization is finally switched off through further degradation of iC3b by FI into C3dg and eventually C3d: CR1 is the only FI cofactor able to support this step. C, Engagement of the C3a or C5a receptors on recruited immune cells stimulates degranulation and release of proteases and proinflammatory cytokines. Opsonin engagement with specific receptors initiates phagocytosis and tissue/ECM remodeling. D, Native CR1 is a transmembrane glycoprotein comprised of 30 complement control protein (CCP) domains organized across 4 long homologous repeats (LHRs). Mini-CR1 comprises CCPs 8-10 (depicted in red), which contain the C3b/C4b binding domain, the preprotein form has an N-terminal signal peptide to enable secretion from cells. CA = cofactor activity; DAA = decay-accelerating activity; ECM = extracellular matrix; N = N-linked glycosylation sites
